Hspg2 (MGI:MGI:96257)
Organism: Mus musculus
Type: Gene Ontology causal activity model

Annotated activities:
- Hspg2 acts causally upstream of or within chondrocyte differentiation (occurs in endochondral bone; results in acquisition of features of chondrocyte) [PMID 10545953]
- Hspg2 acts causally upstream of or within extracellular matrix organization (occurs in primitive ventricle cardiac muscle) [PMID 10579729]
- Hspg2 acts causally upstream of or within extracellular matrix organization (occurs in common atrial chamber left part cardiac muscle) [PMID 10579729]
- Hspg2 acts causally upstream of or within endochondral ossification (occurs in embryo) [PMID 10579729]
- Hspg2 acts causally upstream of or within embryonic skeletal system morphogenesis [PMID 10579729]
- Hspg2 acts causally upstream of or within cartilage development involved in endochondral bone morphogenesis (results in development of embryo) [PMID 10545953]
- Hspg2 acts causally upstream of or within brain development (results in development of brain) [PMID 10579729]
- Hspg2 acts causally upstream of or within extracellular matrix organization (occurs in common atrial chamber right part cardiac muscle) [PMID 10579729]
- Hspg2 acts causally upstream of or within cardiac muscle tissue development (results in development of bulbus cordis caudal half cardiac muscle) [PMID 10579729]
- Hspg2 acts causally upstream of or within cartilage development involved in endochondral bone morphogenesis (results in development of endochondral bone) [PMID 10545953]
- Hspg2 acts causally upstream of or within extracellular matrix organization (occurs in bulbus cordis caudal half cardiac muscle) [PMID 10579729]
- Hspg2 acts causally upstream of or within chondrocyte differentiation (occurs in embryo; results in acquisition of features of chondrocyte) [PMID 10545953]
- Hspg2 acts causally upstream of or within extracellular matrix organization (occurs in bulbus cordis rostral half cardiac muscle) [PMID 10579729]
- Hspg2 acts causally upstream of or within cardiac muscle tissue development (results in development of primitive ventricle cardiac muscle) [PMID 10579729]
- Hspg2 acts causally upstream of or within extracellular matrix organization (occurs in brain) [PMID 10579729]
- Hspg2 acts causally upstream of or within cardiac muscle tissue development (results in development of common atrial chamber right part cardiac muscle) [PMID 10579729]
- Hspg2 acts causally upstream of or within intracellular protein localization (primary input Ache) [PMID 11802174]
- Hspg2 acts causally upstream of or within cardiac muscle tissue development (results in development of common atrial chamber left part cardiac muscle) [PMID 10579729]
- Hspg2 acts causally upstream of or within cardiac muscle tissue development (results in development of bulbus cordis rostral half cardiac muscle) [PMID 10579729]
- Hspg2 has protein binding; input Nid2 [PMID 12243745]
- Hspg2 has protein binding; input Vwa1 [PMID 16407285]
Other statements:
- Hspg2 (located in basement membrane (part of Reichert's membrane)) [PMID 15895400]
- Hspg2 (located in basement membrane (part of blood vessel)) [PMID 10352025]
- Hspg2 (located in basement membrane (part of brain)) [PMID 10579729]
- Hspg2 (located in basement membrane (part of capillary)) [PMID 15895400]
- Hspg2 (located in basement membrane (part of decidua)) [PMID 15895400]
- Hspg2 (located in basement membrane (part of dental pulp)) [PMID 15928325]
- Hspg2 (located in basement membrane (part of embryo ectoderm)) [PMID 15895400]
- Hspg2 (located in basement membrane (part of embryo endoderm)) [PMID 15895400]
- Hspg2 (located in basement membrane (part of embryo)) [PMID 18757743]
- Hspg2 (located in basement membrane (part of epithelial cell; part of endometrium luminal epithelium)) [PMID 10352025]
- Hspg2 (located in basement membrane (part of extraembryonic ectoderm)) [PMID 15895400]
- Hspg2 (located in basement membrane (part of extraembryonic endoderm)) [PMID 15895400]
- Hspg2 (located in basement membrane (part of glomerular tuft)) [PMID 7670489]
- Hspg2 (located in basement membrane (part of lower jaw incisor enamel organ)) [PMID 15928325]
- Hspg2 (located in basement membrane (part of oral region epithelium)) [PMID 15928325]
- Hspg2 (located in basement membrane (part of upper jaw incisor enamel organ)) [PMID 15928325]
- Hspg2 (located in basement membrane (part of uterus)) [PMID 10352025]
- Hspg2 (located in basement membrane) [PMID 11787818]
- Hspg2 (located in extracellular matrix (part of cartilage)) [PMID 16407285]
- Hspg2 (located in extracellular matrix (part of epiblast cell)) [PMID 10579729]
- Hspg2 (located in extracellular matrix (part of future spinal cord)) [PMID 23217742]
- Hspg2 (located in extracellular matrix) [PMID 15381701]